TYMS (Homo sapiens): relations recorded in HumanCyc
The pairs below are inferred automatically from reactions and complexes. Any citations are for those, not for the pair itself.

TYMS catalyses a step that follows the step catalysed by DMGDH [PMID 2656695, 6180732].